# Aldh3a2, aldehyde dehydrogenase family 3, subfamily A2 (Mus musculus)

Lipid-related gene in the LIPID MAPS Proteome Database (LMP001148). Gene ID 11671. UniProt P47740.

Synonyms: AI194803; Ahd-3; Ahd-3r; Ahd3; Ahd3-r; Aldh4; Aldh4-r; FALDH
Alternate names: fatty aldehyde dehydrogenase; aldehyde dehydrogenase 3; aldehyde dehydrogenase family 3 member A2; alcohol dehydrogenase family 3, subfamily A2; aldehyde dehydrogenase 4, liver microsomal (class 3) regulator
Map Location: 11 B2 11 37.96 cM
EC Number: 1.2.1.3
Catalytic Activity: An aldehyde + NAD(+) + H(2)O = a carboxylate + NADH.
Function: Catalyzes the oxidation of long-chain aliphatic aldehydes to fatty acids. Responsible for conversion of the sphingosine 1-phosphate (S1P) degradation product hexadecenal to hexadecenoic acid (By similarity). {ECO:0000250}.
Similarity: Belongs to the aldehyde dehydrogenase family. {ECO:0000305}.
Subcellular Location: Endoplasmic reticulum membrane; Single-pass membrane protein; Cytoplasmic side.
KEGG pathways: Glycerolipid metabolism; Glycolysis / Gluconeogenesis; Pyruvate metabolism
GO function: aldehyde dehydrogenase [NAD(P)+] activity (IEA); long-chain-alcohol oxidase activity (IEA); long-chain-aldehyde dehydrogenase activity (IEA); medium-chain-aldehyde dehydrogenase activity (IEA)
GO process: cellular aldehyde metabolic process (IEA); central nervous system development (IEA); epidermis development (IEA); peripheral nervous system development (IEA); phytol metabolic process (IEA); sesquiterpenoid metabolic process (IEA)
GO component: endoplasmic reticulum (IDA); extracellular vesicular exosome (IEA); integral component of membrane (IEA); mitochondrial inner membrane (IDA); mitochondrion (IDA); peroxisome (IEA)
Domains: Aldehyde dehydrogenase N-terminal domain; Aldehyde dehydrogenase NAD(P)-dependent; Aldehyde dehydrogenase domain; Aldehyde dehydrogenase, C-terminal; Aldehyde dehydrogenase, cysteine active site; Aldehyde dehydrogenase, glutamic acid active site; Aldehyde/histidinol dehydrogenase